Angptl1 (MGI:MGI:1919963)
GO-CAM causal activity model. Organism: Mus musculus.

Annotated activities:
- Angptl1 acts causally upstream of or within cell surface receptor protein tyrosine kinase signaling pathway [physical interaction: PMID 10051567]
- Angptl1 has signaling receptor binding; input Tek [physical interaction: PMID 10051567]
Other statements:
- Angptl1 (located in extracellular region) [sequence orthology: GO_REF:0000008]